iECABU_c1320: iron metabolism
Organism: Escherichia coli ABU 83972
2 reactions and 2 genes.

reaction | equation | compartment | EC | gene rule | PMID
Iron transporter | Iron [extracellular space] ⇌ Iron [periplasm] | several | - | ybtP [ECABU_c22390] or ybtQ [ECABU_c22380] | -
Iron transporter | Iron [periplasm] ⇌ Iron [cytosol] | several | - | ybtP [ECABU_c22390] or ybtQ [ECABU_c22380] | -